Glycine biosynthesis in Coxiella burnetii (strain CbuG_Q212) (Coxiella burnetii (strain Q212))

Class: Amino-acid biosynthesis

Sub-pathway: glycine from L-serine
Step 1 of 1: Serine hydroxymethyltransferase, gene glyA (CbuG_0597), UniProt B6IZ80, EC 2.1.2.1
  (6R)-5,10-methylene-5,6,7,8-tetrahydrofolate + glycine + H2O = (6S)-5,6,7,8-tetrahydrofolate + L-serine [RHEA:15481]
  Cofactors: pyridoxal 5'-phosphate
  Location: Cytoplasm
  Evidence for the pathway: by sequence model
